Nitrofurantoin
Homo sapiens, Comparative Toxicogenomics Database, MeSH D009582

Nitrofurantoin results in decreased activity of protein:
- ABCB11 (PMID 24014644)
- ABCB4 (PMID 28437613)

Nitrofurantoin results in increased expression of protein:
- GCLC (PMID 34021431)

Nitrofurantoin results in increased activity of protein:
- HSF1 (PMID 34170685)

Nitrofurantoin results in increased expression of mRNA:
- TMPRSS2 (PMID 32808185)

Interactions in context:
- Nitrofurantoin inhibits the reaction [ABCB11 protein results in increased transport of Taurocholic Acid] (PMID 24014644)
- ABCG2 protein affects the transport of Nitrofurantoin (PMID 15709111)
- ABCG2 protein results in increased transport of Nitrofurantoin (PMID 17093006)
- chrysin inhibits the reaction [ABCG2 protein results in increased transport of Nitrofurantoin] (PMID 17093006)
- Nitrofurantoin inhibits the reaction [ABCG2 protein results in increased export of bisbenzimide ethoxide trihydrochloride] (PMID 26907376)
- Nitrofurantoin inhibits the reaction [CNTF protein results in increased phosphorylation of and results in increased activity of STAT1 protein] (PMID 15748169)
- Nitrofurantoin inhibits the reaction [CNTF protein results in increased phosphorylation of and results in increased activity of STAT3 protein] (PMID 15748169)
- Rotenone promotes the reaction [Nitrofurantoin inhibits the reaction [CNTF protein results in increased phosphorylation of and results in increased activity of STAT1 protein]] (PMID 15748169)
- Rotenone promotes the reaction [Nitrofurantoin inhibits the reaction [CNTF protein results in increased phosphorylation of and results in increased activity of STAT3 protein]] (PMID 15748169)
- Nitrofurantoin inhibits the reaction [Tetrachlorodibenzodioxin results in increased activity of CYP1A1 protein] (PMID 18493746)
- Nitrofurantoin inhibits the reaction [Tetrachlorodibenzodioxin results in increased activity of CYP1A2 protein] (PMID 18493746)
- NFE2L2 protein affects the reaction [Nitrofurantoin results in increased expression of GCLC protein] (PMID 34021431)
- POR protein affects the reaction [Nitrofurantoin results in increased expression of GCLC protein] (PMID 34021431)
- [Nitrofurantoin co-treated with GSR protein] affects the metabolism of Glucose (PMID 1901343)
- Nitrofurantoin results in increased expression of and affects the localization of NFE2L2 protein (PMID 34021431)
- POR protein affects the reaction [Nitrofurantoin results in increased expression of NFE2L2 protein] (PMID 34021431)
- NQO1 protein affects the reduction of Nitrofurantoin (PMID 9310146)
- NQO1 protein results in increased susceptibility to Nitrofurantoin (PMID 9310146)
- POR protein results in increased metabolism of Nitrofurantoin (PMID 18206659)

Effects on cell and tissue processes:
- [Nitrofurantoin affects the susceptibility to benzyloxycarbonylleucyl-leucyl-leucine aldehyde] which affects cellular metabolic process, in Hep G2 Cells (PMID 34021431)
- [Nitrofurantoin affects the susceptibility to Bortezomib] which affects cellular metabolic process, in Hep G2 Cells (PMID 34021431)
- [Nitrofurantoin affects the susceptibility to Paraquat] which affects cellular metabolic process, in Hepatocytes, Cells, Cultured (PMID 34021431)
- [Nitrofurantoin affects the susceptibility to Rotenone] which affects cellular metabolic process, in Hepatocytes, Cells, Cultured (PMID 34021431)
- [Nitrofurantoin affects the susceptibility to Rotenone] which affects cellular metabolic process, in Hep G2 Cells (PMID 34021431)
- Nitrofurantoin results in decreased cellular metabolic process, in Hep G2 Cells (PMID 34021431)
- diphenyleneiodonium inhibits the reaction [[Nitrofurantoin affects glutathione metabolic process] which results in increased abundance of Glutathione], in Hep G2 Cells, Intracellular Space (PMID 34021431)
- NFE2L2 protein affects the reaction [[Nitrofurantoin affects glutathione metabolic process] which results in increased abundance of Glutathione], in Hep G2 Cells, Intracellular Space (PMID 34021431)
- Nitrofurantoin affects glutathione metabolic process, in Hep G2 Cells, Intracellular Space (PMID 34021431)
- Nitrofurantoin affects glutathione metabolic process, in Hepatocytes, Cells, Cultured, Intracellular Space (PMID 34021431)
- Nitrofurantoin affects glutathione metabolic process, in Fetus, Mesencephalon, Neurons, Cell Line, Transformed, Intracellular Space (PMID 34021431)
- [Nitrofurantoin affects glutathione metabolic process] which results in increased abundance of Glutathione, in Hep G2 Cells, Intracellular Space (PMID 34021431)
- [Nitrofurantoin affects glutathione metabolic process] which results in increased abundance of Glutathione, in Hepatocytes, Cells, Cultured, Intracellular Space (PMID 34021431)
- [Nitrofurantoin affects glutathione metabolic process] which results in increased abundance of Glutathione, in Fetus, Mesencephalon, Neurons, Cell Line, Transformed, Intracellular Space (PMID 34021431)
- [Nitrofurantoin affects glutathione metabolic process] which results in increased abundance of Glutathione Disulfide, in Hep G2 Cells, Intracellular Space (PMID 34021431)
- [Nitrofurantoin affects the susceptibility to benzyloxycarbonylleucyl-leucyl-leucine aldehyde] which affects glutathione metabolic process, in Hep G2 Cells, Intracellular Space (PMID 34021431)
- [[Nitrofurantoin affects the susceptibility to benzyloxycarbonylleucyl-leucyl-leucine aldehyde] which affects glutathione metabolic process] which affects the abundance of Glutathione, in Hep G2 Cells, Intracellular Space (PMID 34021431)
- [Nitrofurantoin affects the susceptibility to Bortezomib] which affects glutathione metabolic process, in Hep G2 Cells, Intracellular Space (PMID 34021431)
- [[Nitrofurantoin affects the susceptibility to Bortezomib] which affects glutathione metabolic process] which affects the abundance of Glutathione, in Hep G2 Cells, Intracellular Space (PMID 34021431)
- [Nitrofurantoin affects the susceptibility to Paraquat] which affects glutathione metabolic process, in Hep G2 Cells, Intracellular Space (PMID 34021431)
- [[Nitrofurantoin affects the susceptibility to Paraquat] which affects glutathione metabolic process] which affects the abundance of Glutathione, in Hep G2 Cells, Intracellular Space (PMID 34021431)
- [[Nitrofurantoin affects the susceptibility to Paraquat] which affects glutathione metabolic process] which affects the abundance of Glutathione, in Hepatocytes, Cells, Cultured, Intracellular Space (PMID 34021431)
- [Nitrofurantoin affects the susceptibility to Rotenone] which affects glutathione metabolic process, in Hepatocytes, Cells, Cultured, Intracellular Space (PMID 34021431)
- [Nitrofurantoin affects the susceptibility to Rotenone] which affects glutathione metabolic process, in Hep G2 Cells, Intracellular Space (PMID 34021431)
- [[Nitrofurantoin affects the susceptibility to Rotenone] which affects glutathione metabolic process] which affects the abundance of Glutathione, in Hepatocytes, Cells, Cultured, Intracellular Space (PMID 34021431)
- [[Nitrofurantoin affects the susceptibility to Rotenone] which affects glutathione metabolic process] which affects the abundance of Glutathione, in Hep G2 Cells, Intracellular Space (PMID 34021431)
- POR protein affects the reaction [[Nitrofurantoin affects glutathione metabolic process] which results in increased abundance of Glutathione], in Hep G2 Cells, Intracellular Space (PMID 34021431)
- [Nitrofurantoin affects the susceptibility to benzyloxycarbonylleucyl-leucyl-leucine aldehyde] which affects lactate dehydrogenase activity, in Hep G2 Cells, Extracellular Space (PMID 34021431)
- [Nitrofurantoin affects the susceptibility to Bortezomib] which affects lactate dehydrogenase activity, in Hep G2 Cells, Extracellular Space (PMID 34021431)
- [Nitrofurantoin affects the susceptibility to Paraquat] which affects lactate dehydrogenase activity, in Hep G2 Cells, Extracellular Space (PMID 34021431)
- [Nitrofurantoin affects the susceptibility to Rotenone] which affects lactate dehydrogenase activity, in Hep G2 Cells, Extracellular Space (PMID 34021431)
- Nitrofurantoin results in increased lactate dehydrogenase activity, in Hep G2 Cells, Extracellular Space (PMID 34021431)
- Nitrofurantoin affects protein import into nucleus, in Hep G2 Cells (PMID 34021431)
- [Nitrofurantoin affects protein import into nucleus] which results in increased import of NFE2L2 protein, in Hep G2 Cells (PMID 34021431)
